MNXR152627: 3-hydroxyacyl-[acyl-carrier-protein] dehydratase (n-C16:0)

Reaction: trans-Hexadec-2-enoyl-[acp] (MNXM728711) + H2O (WATER) = R-3-hydroxypalmitoyl-[acyl-carrier protein] (MNXM733096)
Not balanced or not checked.
EC numbers: 2.3.1.-; 2.3.1.85 (fatty-acid synthase system); 2.3.1.86 (fatty-acyl-CoA synthase system); 4.2.1.59 (3-hydroxyacyl-[acyl-carrier-protein] dehydratase); 4.2.1.61 (Transferred entry: 4.2.1.59)

The same reaction in each source database:
- BiGG 3HAD160 (3-hydroxyacyl-[acyl-carrier-protein] dehydratase (n-C16:0)): H2O H2O + Trans-Hexadec-2-enoyl-[acyl-carrier protein] = R-3-hydroxypalmitoyl-[acyl-carrier protein]
- BiGG 3HAD160_1 (3-hydroxyacyl-[acyl-carrier-protein] dehydratase (n-C16:0)): H2O H2O + Trans-Hexadec-2-enoyl-[acyl-carrier protein] = R-3-hydroxypalmitoyl-[acyl-carrier protein]
- BiGG 3HAD161_m (3-hydroxyacyl-[acyl-carrier-protein] dehydratase (C16:1(2E) forming)(mitochondrial)): H2O H2O + Trans-Hexadec-2-enoyl-[acyl-carrier protein] = R-3-hydroxypalmitoyl-[acyl-carrier protein]
